Reaction catalysed:
- sucrose + UDP-alpha-D-galactose = loliose + UDP + H(+)
Rhea reactions: sucrose + UDP-alpha-D-galactose = loliose + UDP + H(+) (RHEA:25670)

This is EC 2.4.1.n2, loliose synthase.
Class: Transferases (EC 2.-.-.-) > Glycosyltransferases (EC 2.4.-.-) > Hexosyltransferases (EC 2.4.1.-)
